STE12 (SGD:S000001126)
Organism: Saccharomyces cerevisiae S288C
Type: Gene Ontology causal activity model

Annotated activities:
- STE12 has DNA-binding transcription factor activity; input STE2 [direct assay: PMID 2558054]
- STE12 acts in conjugation with cellular fusion [direct assay: PMID 3931921]
- STE12 acts in pseudohyphal growth [mutant phenotype: PMID 9055077]
- STE12 acts in invasive growth in response to glucose limitation [mutant phenotype: PMID 8001818]
- STE12 acts in negative regulation of transcription by RNA polymerase II (part of cellular response to pheromone) [mutant phenotype: PMID 16940175]
- STE12 acts in positive regulation of transcription by RNA polymerase II (part of cellular response to pheromone) [mutant phenotype: PMID 7834739]
Other statements:
- STE12 (located in nucleoplasm) [direct assay: PMID 20852627]
- STE12 (located in nucleus) [direct assay: PMID 19159085]
- STE12 (part of Ste12p-Dig1p-Dig2p complex) [direct assay: PMID 16782869]
- STE12 (part of Tec1p-Ste12p-Dig1p complex) [direct assay: PMID 16782869]